A KEGG ortholog group

## Pathways
  SNARE interactions in vesicular transport (map04130)
  Phagosome (map04145)
  Synaptic vesicle cycle (map04721)
  Insulin secretion (map04911)
  Vasopressin-regulated water reabsorption (map04962)
  Salivary secretion (map04970)

## Diseases
  Neurodevelopmental disorder with movement abnormalities or hypotonia (H02397)

## Functional classification
  KEGG Orthology (KO) > Brite Hierarchies > Protein families: genetic information processing > Membrane trafficking
  Membrane trafficking > SNARE > VAMP, Ykt6, Sec22 (R) > VAMP
  Membrane trafficking > Endoplasmic reticulum (ER) - Golgi transport > Forward pathways > Rab associated proteins

Name of this ortholog: vesicle-associated membrane protein 2
KEGG ortholog K13504
Symbol: VAMP2

## Genes in model organisms
  Homo sapiens (human): VAMP2
  Mus musculus (house mouse): Vamp2
  Drosophila melanogaster (fruit fly): Syb, nSyb
  Caenorhabditis elegans (nematode): snb-1
  Rattus norvegicus (rat): Vamp2
  Danio rerio (zebrafish): vamp2, vamp1a

## References
  Gerst JE. SNAREs and SNARE regulators in membrane fusion and exocytosis. Cell Mol Life Sci 55:707-34 (1999) doi:10.1007/s000180050328
  Martin LB et al. Vesicle-associated membrane protein 2 plays a specific role in the insulin-dependent trafficking of the facilitative glucose transporter GLUT4 in 3T3-L1 adipocytes. J Biol Chem 273:1444-52 (1998) PMID:9430681
